MNXR191294: lysoplasmalogen ethanolamine phosphohydrolase

Reaction: 1-(1-Alkenyl)-sn-glycerol (MNXM1107818) + phosphoethanolamine (MNXM187) = 1-(1-Alkenyl)-sn-glycero-3-phosphoethanolamine (MNXM730299) + H2O (WATER)
Not balanced or not checked.
EC numbers: 3.1.4.-

The same reaction in each source database:
- KEGG R07380 (lysoplasmalogen ethanolamine phosphohydrolase): 1-(1-Alkenyl)-sn-glycero-3-phosphoethanolamine + H2O <=> 1-(1-Alkenyl)-sn-glycerol + Ethanolamine phosphate
